# Thiamine disulfide phosphate (JAN)
KEGG drug D04933

## Properties
Formula: C24H36N8O10P2S2
Exact mass: 722.1471
Mol weight: 722.67

## Efficacy
Supplement (vitamin B1)

## Comment
Vitamin B1 derivative
Component of Vitamedin (TN) injection solution
Product (mixture): D04935<JP>

## Cross-references
CAS: 992-46-1
PubChem: 47206684
LigandBox: D04933
